ZFP36L2 (Homo sapiens): relations recorded in Comparative Toxicogenomics Database
Gene-to-gene relations here were derived automatically, often by joining two papers through a shared chemical. They need not mean that one gene acts on the other.

ZFP36L2 has its expression controlled by INS [PMID 28628672]; NOG [PMID 27188386]; PPARA [PMID 19710929]; RGS2 [PMID 34170685]; TGFB1 [PMID 30165855].
ZFP36L2 is affected by (-)-epigallocatechin 3-gallate [PMID 16084531, 22079256]; 17beta-estradiol [PMID 19167446, 19484750, 30165855]; 2,3,7,8-tetrachlorodibenzodioxine [PMID 20106945, 21632981, 22298810, 30621213, 33387578, 34747641]; 3-isobutyl-1-methyl-7H-xanthine [PMID 28628672]; 4,4'-sulfonyldiphenol [PMID 28628672]; 8-Br-cAMP [PMID 22079614]; Delta(9)-tetrahydrocannabinol [PMID 32103029]; FR900359 [PMID 37730182]; Lactic Acid [PMID 30851411]; N-acetyl-L-cysteine [PMID 16084531]; S-(1,2-dichlorovinyl)-L-cysteine [PMID 33725128]; Silver [PMID 26014281]; amphotericin B [PMID 28534445]; benzo[a]pyrene [PMID 20106945, 21632981, 27195522]; bisphenol F [PMID 28628672]; cadmium atom [PMID 24376830, 35301059]; caffeine [PMID 35688186]; carbamazepine [PMID 25979313]; cisplatin [PMID 21151649, 21858171, 22023808, 27594783]; cobalt dichloride [PMID 19320972, 19376846]; colforsin daropate hydrochloride [PMID 15967414]; copper(II) oxide [PMID 22077320]; crotonaldehyde [PMID 20471460]; cyclosporin A [PMID 20106945, 25562108]; dexamethasone [PMID 25047013, 28628672].
ZFP36L2 is affected by dicrotophos [PMID 28302478]; disodium selenite [PMID 18175754]; dorsomorphin [PMID 27188386]; ethanol [PMID 29432896]; hydrogen peroxide [PMID 20044591]; indometacin [PMID 28628672]; irinotecan [PMID 15956246]; leflunomide [PMID 28988120]; menadione [PMID 20044591]; methylarsonous acid [PMID 22108045]; methylmercury chloride [PMID 28001369]; nickel sulfate [PMID 18651567]; panobinostat [PMID 26272509, 27188386]; paracetamol [PMID 21420995, 26690555, 33387578]; pirinixic acid [PMID 19710929]; piroxicam [PMID 21858171]; potassium chromate [PMID 22079256]; ribonucleotide; silicon dioxide [PMID 25895662]; sodium arsenite [PMID 25879800, 29361514]; torcetrapib [PMID 23228038]; trichostatin A [PMID 24935251, 26272509, 27188386, 28542535]; valproic acid [PMID 17292431, 24383497, 24935251, 25979313, 26272509, 27188386 and 1 more]; zoledronic acid [PMID 20977926].